A drug group

Class
Analgesic

The drug group described above: Opioid analgesics
KEGG drug group DG01984

Members
Fentanyl
D00320  Fentanyl (JAN/USP/INN)  <JP/US>
D01399  Fentanyl citrate (JP19/USP)  <JP/US>
D10811  Fentanyl hydrochloride (JAN)
Alfentanil
D07122  Alfentanil (INN)
D00835  Alfentanil hydrochloride (USP)
Sufentanil
D05938  Sufentanil (USAN/INN)
D00845  Sufentanil citrate (USP)  <US>
D02611  Phenoperidine (INN)
Anileridine
D02941  Anileridine (USP/INN)
D02942  Anileridine hydrochloride (USP)
Remifentanil
D08473  Remifentanil (INN)
D01177  Remifentanil hydrochloride (JAN/USAN)  <JP/US>
Morphine
D08233  Morphine (BAN)
D00842  Morphine sulfate (USP); Morphine sulfate hydrate (JP19)  <JP/US>
D02271  Morphine hydrochloride hydrate (JP19)  <JP>
D08234  Morphine tartrate
Opium
D03444  Opium (USP); Opium, powdered (JP19); Diluted opium powder (JP19)
D06499  Opium tincture (JP19)
Hydromorphone
D08047  Hydromorphone (INN)
D00839  Hydromorphone hydrochloride (JAN/USP)  <JP/US>
Nicomorphine
D07285  Nicomorphine (INN)
D08273  Nicomorphine hydrochloride
Oxycodone
D05312  Oxycodone (USAN/INN)  <US>
D00847  Oxycodone hydrochloride (USP)  <US>
D02175  Compound oxycodone (JP19)
D03783  Oxycodone terephthalate (USP)
D05462  Oxycodone hydrochloride hydrate (JP19)  <JP>
Dihydrocodeine
D07831  Dihydrocodeine (INN)
D01481  Dihydrocodeine phosphate (JP19)  <JP>
D03825  Dihydrocodeine bitartrate (USP)
D07832  Dihydrocodeine thiocyanate
D07435  Papaveretum (BAN)
Oxymorphone
D08323  Oxymorphone (INN)
D00844  Oxymorphone hydrochloride (USP)  <US>
Ketobemidone
D08100  Ketobemidone (INN)
D08101  Ketobemidone hydrochloride
Pethidine
D08343  Pethidine (INN)
D01383  Meperidine hydrochloride (USP); Pethidine hydrochloride (JP19)  <JP/US>
D03855  Pethidine hydrochloride and levallorphan tartrate  <JP>
Dextromoramide
D07287  Dextromoramide (BAN)
D07808  Dextromoramide tartrate
D07288  Piritramide (INN)
Dextropropoxyphene
D07809  Dextropropoxyphene (INN)
D00482  Propoxyphene hydrochloride (USAN)  <US>
D05632  Propoxyphene napsylate (USAN)
D07289  Bezitramide (INN)
Pentazocine
D00498  Pentazocine (JP19/USP/INN)  <JP>
D02111  Pentazocine lactate (USP)
D02227  Pentazocine hydrochloride (JAN/USP)  <JP>
Buprenorphine
D07132  Buprenorphine (JAN/INN)  <JP/US>
D00836  Buprenorphine hydrochloride (JP19/USP)  <JP/US>
Butorphanol
D03197  Butorphanol (USAN/INN)
D00837  Butorphanol tartrate (JAN/USP)  <US>
Nalbuphine
D08246  Nalbuphine (INN)
D00843  Nalbuphine hydrochloride (USAN)  <US>
D09999  Tramadol hydrochloride and acetaminophen  <JP/US>
Tilidine
D08597  Tilidine (INN)
D06147  Tilidine hydrochloride (USAN)
Tramadol
D08623  Tramadol (INN)
D01355  Tramadol hydrochloride (JP19/USP)  <JP/US>
D00838  Dezocine (USAN)
Meptazinol
D08182  Meptazinol (INN)
D04924  Meptazinol hydrochloride (USAN)
Tapentadol
D06007  Tapentadol (USAN/INN)
D10199  Tapentadol hydrochloride (JAN)  <US>
D11214  Oliceridine (USAN/INN)  <US>
Methadone
D08195  Methadone (BAN)
D02102  Methadone hydrochloride (JAN/USP)  <JP/US>
Levacetylmethadol
D04716  Levomethadyl acetate (USAN); Levacetylmethadol (INN)
D00840  Levomethadyl acetate hydrochloride (USAN)
Levomethadone
D08121  Levomethadone (INN)
D08122  Levomethadone hydrochloride
Diamorphine
D07286  Diamorphine (BAN)
D07810  Diacetylmorphine hydrochloride
Codeine
C06174  Codeine
D00195  Codeine (USP)
D02101  Codeine phosphate (USP); Codeine phosphate hydrate (JP19)  <JP>
D03579  Codeine polistirex (USAN)
D03580  Codeine sulfate (USP)  <US>
D07740  Codeine hydrochloride
D03445  Opium alkaloids hydrochlorides (JP19)
Levorphanol
D08123  Levorphanol (INN)
D00841  Levorphanol tartrate (USP)  <US>
Eptazocine
D07904  Eptazocine (INN)
D01879  Eptazocine hydrobromide (JAN)
Carfentanil
D07620  Carfentanil (INN)
D03405  Carfentanil citrate (USAN)
D03618  Cyclazocine (USAN/INN)
D03156  Brifentanil hydrochloride (USAN)
D03863  Opium alkaloids and atropine (JP19)
D03866  Opium alkaloids and scopolamine (JP19); Weak opium alkaloids and scopolamine (JP19)
D04649  Ketazocine (USAN/INN)
D04764  Lofentanil oxalate (USAN)
D04973  Methadyl acetate (USAN); Acetylmethadol (INN)
D05048  Mirfentanil hydrochloride (USAN)
D05154  Nexeridine hydrochloride (USAN)
D05217  Ocfentanil hydrochloride (USAN)
D06208  Trefentanil hydrochloride (USAN)
D06268  Trimeperidine (INN)
D06342  Xorphanol mesylate (USAN)
D07937  Etorphine (INN)
D12660  Alphacetylmethadol (INN)
D12661  Betacetylmethadol (INN)
D12662  Allylprodine (INN)
D12663  Ethylmethylthiambutene (INN)
D12664  Diethylthiambutene (INN)
D12665  Dimethylthiambutene (INN)
D12666  Alphameprodine (INN)
D12667  Betameprodine (INN)
D12668  Clonitazene (INN)
D12669  Etonitazene (INN)
D12670  Desomorphine (INN)
D12671  Dipipanone (BAN)
D12672  Dimenoxadol (INN)
D12673  Dimepheptanol (INN)
D12674  Alphamethadol (INN)
D12675  Betamethadol (INN)
D12676  Isomethadone (INN)
D12677  Proheptazine (INN)
D12678  Alphaprodine (INN)
D12679  Betaprodine (INN)
D12680  Etoxeridine (INN)
D12681  Hydroxypethidine (INN)
D12682  Furethidine (INN)
D12683  Piminodine (INN)
D12685  Benzethidine (INN)
D12686  Hydromorphinol (INN)
D12687  Levophenacylmorphan (INN)
D12688  Phenomorphan (INN)
D12689  Methyldihydromorphine (INN)
D12690  Metopon (BAN)
D12691  Methyldesorphine (INN)
D12692  Norlevorphanol (INN)
D12693  Phenampromide (INN)
D12694  Diampromide (INN)
D12695  Levomoramide (INN)
D12696  Levomethorphan (INN)
D12697  Morpheridin (INN)
D12698  Phenadoxone (INN)
D12699  Dioxaphetyl butyrate (INN)
D12700  Acetorphine (INN)
D12701  Norpipanone (INN)
D13025  Properidine (INN)
